Candidate Homo sapiens genes, from OCR of the figure and alias matching: MTOR, PDGFRA, STAT2, STAT1, STAT3, NF1, BRAF, KIT

Caption: PDGF/PDGFRA signaling pathways and agent treatments. In PDGFRA mutaled GIST. PDGF isoforms bind to the related PDGFRs, initiate distinct receptor dimerization and phosphorylation, thereby activating various signaling pathways including the RAS-MEK-MAPK, PI3K-mTOR, JAK/STAT, and Notch pathway PDGFR antibodies such as INC-3G3, MEDI-575 and the specific RNA aptamer PDR3 can selectively bind to PDGFRA, after binding, these antibodies or aptamers can inhibit the downstream pathways. Activation or inhibition of these pathways influences cellular proliferation, angiogenesis, and apoptosis. PDGF, platelet-derived growth factor; PDGFR, platelet-derived growth factor receptor; PKC, protein kinase C; PI3K, phosphati-dylinositol 3 kinase; AKT/PKB, protein kinase B; JAK, Janus kinase; STAT, signal transducers and activators of transcription; ERK, extracellular signal-regulated kinase; MAPK, mitogen-activated protein kinase; PDR3, the specific RNA aptamer.
Paper: An overview of agents and treatments for PDGFRA-mutated gastrointestinal stromal tumors. Yingchao Sun, et al. Front Oncol. 2022;12:927587. PMC9471148, F2
Pathway figure: An overview of agents and treatments for PDGFRA-mutated gastrointestinal stromal tumors
